Regulon: LexA regulon
Organism: Nostoc sp. PCC 7120
Source: RegPrecise 3
Regulator type: Transcription factor
Regulation mode: repressor
Size: 6 genes in 5 operons
Method: comparative genomics reconstruction; positions are relative to the first gene's start codon
Biological process: SOS response
Effector: DNA damage
Regulator family: LexA
Regulator locus tag: alr4908
Regulog: LexA - Cyanobacteria

Regulated operons:
Operon ssb
  Site: AGTACTTATGTACT at -28 (score 5.1)
  ssb (alr0088): single-stranded DNA-binding protein
Operon lexA
  Site: AGTACTAATGTTCT at -47 (score 4.8)
  lexA (alr4908): SOS-response repressor and protease LexA (EC 3.4.21.88)
Operon recA
  Site: AGTATATCTGTTCT at -66 (score 4.6)
  recA (all3272): Recombinase A
Operon SYNPCC7002_A0856
  Site: ACTACACTTGTATT at -46 (score 4.4)
  SYNPCC7002_A0856 (all0854): Conserved hypothetical protein, no COGs
Operon all4790-recG
  Site: CGTACATTTGTACC at -45 (score 4)
  all4790: Conserved hypothetical protein
  recG (all4789): ATP-dependent DNA helicase RecG (EC 3.6.1.-)
